Historical model of p53-MDM2 nexus regulatory pathways
The Role of Nuclear Phosphoinositides in the p53-MDM2 Nexus. Jeong Hyo Lee, et al. Cells. 2025 Aug;14(15). PMC12346208, F1

A historical model of p53-MDM2 nexus regulatory pathways. In cellular signaling, extracellular agonists act as first messengers by binding to membrane receptors, initiating pathways that promote either cell growth or DNA-damage response. In both contexts, PIPns serve as second messengers that propagate the signal to elicit a cellular response. Under growth stimulation, activated growth factor receptors trigger the generation of PIP3 that activates the PI3K-AKT pathway, leading to MDM2 phosphorylation and its nuclear translocation, where it suppresses p53. Conversely, under DNA damage, kinases such as ATM/ATR or ARF inhibit MDM2, thereby stabilizing and protecting p53

Possible Homo sapiens genes, matched automatically to the figure's text: ATM, ATR, PDK1, MDM2
